SNCAIP: innate immunity interactions
Curated in InnateDB. Organism: Homo sapiens.

Complex of 3 interactors (ubiquitination reaction; SIAH1 as enzyme, SNCAIP as enzyme target, UBE2D2 as enzyme). enzymatic study, PMID 15064394
Complex of 3 interactors (ubiquitination reaction; SIAH2 as enzyme, SNCAIP as enzyme target, UBE2D2 as enzyme). enzymatic study, PMID 15064394
PIN1 physically interacts with SNCAIP (physical interaction). anti tag coimmunoprecipitation, fibroblast, kidney, PMID 16365047; gst pull down, kidney cell line, PMID 16365047
SIAH1 interacts with SNCAIP (physical association). pull down, kidney cell line, PMID 15064394; anti tag coimmunoprecipitation, kidney cell line, PMID 15064394; affinity chromatography technology, PMID 14506261; affinity chromatography technology, PMID 15064394
SNCAIP interacts with SIAH2 (physical association). anti tag coimmunoprecipitation, kidney cell line, PMID 15064394
SNCAIP physically interacts with SNCA (physical interaction). anti tag coimmunoprecipitation, kidney cell line, PMID 16365047; gst pull down, kidney cell line, PMID 16365047; pull down, PMID 19762560; two hybrid, PMID 10319874; pull down, PMID 10319874; two hybrid, PMID 12044636; fluorescent resonance energy transfer, PMID 11331421; two hybrid, PMID 15894486; fluorescence correlation spectroscopy, PMID 19762560; nuclear magnetic resonance, PMID 19762560; cross-linking study, PMID 19762560